EC 1.11.1.7: peroxidase (BRENDA) (part 4 of 10)
Reaction: 2 phenolic donor +

Protein in Ficus carica: studied in [Elsayed 2018]
Substrates and products in Ficus carica: aminoantipyrine + H2O2 -> ? + H2O (1.5% of the activity with o-phenylenediamine, isoenzyme FP2) [Elsayed 2018]; aminoantipyrine + H2O2 -> ? + H2O (2.5% of the activity with o-phenylenediamine, isoenzyme FP1) [Elsayed 2018]; aminoantipyrine + H2O2 -> ? + H2O (7.2% of the activity with o-phenylenediamine, isoenzyme FP3) [Elsayed 2018]; guaiacol + H2O2 -> tetraguaiacol + H2O (17% of the activity with o-phenylenediamine, isoenzyme FP1) [Elsayed 2018]; guaiacol + H2O2 -> ? + H2O (3.7% of the activity with o-phenylenediamine, isoenzyme FP2) [Elsayed 2018]; guaiacol + H2O2 -> ? + H2O (6.8% of the activity with o-phenylenediamine, isoenzyme FP3) [Elsayed 2018]; o-dianisidine + H2O2 -> ? + H2O (10% of the activity with o-phenylenediamine, isoenzyme FP2) [Elsayed 2018]; o-dianisidine + H2O2 -> ? + H2O (11% of the activity with o-phenylenediamine, isoenzyme FP3) [Elsayed 2018]; o-dianisidine + H2O2 -> ? + H2O (30% of the activity with o-phenylenediamine, isoenzyme FP1) [Elsayed 2018]; o-phenylenediamine + H2O2 -> ? + H2O [Elsayed 2018]; pyrogallol + H2O2 -> ? + H2O (3.8% of the activity with o-phenylenediamine, isoenzyme FP2) [Elsayed 2018]; pyrogallol + H2O2 -> ? + H2O (4.5% of the activity with o-phenylenediamine, isoenzyme FP3) [Elsayed 2018]; pyrogallol + H2O2 -> ? + H2O (5.3% of the activity with o-phenylenediamine, isoenzyme FP1) [Elsayed 2018]
Metals and ions in Ficus carica: Ca2+ (10 mM, activity of both FP1 and FP2 peroxidase isoenzymes is increased) [Elsayed 2018]; Cu2+ (10 mM, slight activation of isoenzyme FP2, 3.7fold activation of isoenzyme FP3) [Elsayed 2018]
Inhibitors (-) in Ficus carica: Co2+ (10 mM, 17% loss of activity, isoenzyme FP2; 10 mM, 42% loss of activity, isoenzyme FP1; 10 mM, 53% loss of activity, isoenzyme FP3) [Elsayed 2018]; Cu2+ (10 mM, 67% loss of activity, isoenzyme FP3; 10 mM, complete loss of activity, isoenzyme FP1) [Elsayed 2018]; EDTA (10 mM, 14% loss of activity, isoenzyme FP2; 10 mM, 36% loss of activity, isoenzyme FP1; 10 mM, 88% loss of activity, isoenzyme FP3) [Elsayed 2018]; Hg2+ (10 mM, 54% loss of activity, isoenzyme FP2; 10 mM, 82% loss of activity, isoenzyme FP3; 10 mM, 91% loss of activity, isoenzyme FP1) [Elsayed 2018]; Mn2+ (10 mM, 19% loss of activity, isoenzyme FP1; 10 mM, 2% loss of activity, isoenzyme FP2; 10 mM, 75% loss of activity, isoenzyme FP3) [Elsayed 2018]; NaN3 (10 mM, 98% loss of activity, isoenzyme FP2; 10 mM, 99% loss of activity, isoenzyme FP1; 10 mM, complete loss of activity, isoenzyme FP3) [Elsayed 2018]; Ni2+ (10 mM, 14% loss of activity, isoenzyme FP1; 10 mM, 27% loss of activity, isoenzyme FP2; 10 mM, 55% loss of activity, isoenzyme FP3) [Elsayed 2018]
KM in Ficus carica: 0.21 mM for H2O2 (pH 5.5, temperature not specified in the publication, isoenzyme FP3) [Elsayed 2018]; 0.25 mM for H2O2 (pH 5.5, temperature not specified in the publication, isoenzyme FP2) [Elsayed 2018]; 0.34 mM for H2O2 (pH 5.5, temperature not specified in the publication, isoenzyme FP1) [Elsayed 2018]; 3.33 mM for o-phenylenediamine (pH 5.5, temperature not specified in the publication, isoenzyme FP3) [Elsayed 2018]; 3.64 mM for o-phenylenediamine (pH 5.5, temperature not specified in the publication, isoenzyme FP2) [Elsayed 2018]; 3.87 mM for o-phenylenediamine (pH 5.5, temperature not specified in the publication, isoenzyme FP1) [Elsayed 2018]; 5.68 mM for guaiacol (pH 5.5, temperature not specified in the publication, isoenzyme FP1) [Elsayed 2018]; 6.89 mM for guaiacol (pH 5.5, temperature not specified in the publication, isoenzyme FP2) [Elsayed 2018]; 15.94 mM for guaiacol (pH 5.5, temperature not specified in the publication, isoenzyme FP3) [Elsayed 2018]
Source tissue in Ficus carica: latex [Elsayed 2018]
Subunits in Ficus carica: monomer (1 * 30000, SDS-PAGE, isoenzyme FP1) [Elsayed 2018]
Molecular weight in Ficus carica: 30000 Da (gel filtration, isoenzyme FP1) [Elsayed 2018]
pH optimum in Ficus carica: 5.5 (isoenzyme FP1 and FP3) [Elsayed 2018]; 7 (isoenzyme FP2) [Elsayed 2018]
Temperature optimum in Ficus carica: 30 °C (isoenzyme FP2) [Elsayed 2018]; 40 °C (isoenzyme FP1 and FP3) [Elsayed 2018]
pH stability in Ficus carica: 4-8 (FP2 isoenzyme is stable) [Elsayed 2018]; 4.5-5.5 (FP3 isoenzyme is stable) [Elsayed 2018]; 5-7.5 (FP1 isoenzyme is stable) [Elsayed 2018]
Thermal stability in Ficus carica: 30 °C (isoenzyme FP3 is stable at) [Elsayed 2018]; 40 °C (isoenzyme FP2 is stable at) [Elsayed 2018]; 50 °C (isoenzyme FP1 is stable at) [Elsayed 2018]
Organic solvents in Ficus carica: Acetone (10%, 25% loss of activity, isoenzyme FP1) [Elsayed 2018]; Acetone (10%, 42% loss of activity, isoenzyme FP2) [Elsayed 2018]; Acetone (10%, 92% loss of activity, isoenzyme FP3) [Elsayed 2018]; DMSO (10%, 48% loss of activity, isoenzyme FP1) [Elsayed 2018]; DMSO (10%, 54% loss of activity, isoenzyme FP2) [Elsayed 2018]; DMSO (10%, 90% loss of activity, isoenzyme FP3) [Elsayed 2018]; Ethanol (10%, 33% loss of activity, isoenzyme FP1) [Elsayed 2018]; Ethanol (10%, 36% loss of activity, isoenzyme FP3) [Elsayed 2018]; Ethanol (10%, 55% loss of activity, isoenzyme FP2) [Elsayed 2018]; Methanol (10%, 30% loss of activity, isoenzyme FP1) [Elsayed 2018]; Methanol (10%, 36% loss of activity, isoenzyme FP2) [Elsayed 2018]; Methanol (10%, 42% loss of activity, isoenzyme FP3) [Elsayed 2018]
Names used in Ficus carica: FP1 [Elsayed 2018]; Fp2 [Elsayed 2018]; FP3 [Elsayed 2018]

Protein in Arabidopsis thaliana: studied in [Cosio 2009]
Natural substrates and products in Arabidopsis thaliana: class III peroxidases are involved in cell wall metabolism, lignification, wound healing, auxin catabolism, removal of H2O2, oxidation of toxic reductants, defence against pathogen or insect attack, as well as symbiosis and normal cell growth, and can generate highly reactive reactive oxygen species [Cosio 2009]
Cofactors in Arabidopsis thaliana: heme [Cosio 2009]
Localisation in Arabidopsis thaliana: cell wall [Cosio 2009]; vacuole [Cosio 2009]
Source tissue in Arabidopsis thaliana: carpel [Cosio 2009]; hypocotyl [Cosio 2009]; leaf [Cosio 2009]; root [Cosio 2009]; seedling [Cosio 2009]; silique [Cosio 2009]; stamen [Cosio 2009]; stem [Cosio 2009]; whole plant [Cosio 2009]
Names used in Arabidopsis thaliana: class III plant peroxidase [Cosio 2009]; Prx02 (isoform) [Cosio 2009]; Prx03 (isoform) [Cosio 2009]; Prx07 (isoform) [Cosio 2009]; Prx09 (isoform) [Cosio 2009]; Prx11 (isoform) [Cosio 2009]; Prx12 (isoform) [Cosio 2009]; Prx13 (isoform) [Cosio 2009]; Prx17 (isoform) [Cosio 2009]; Prx21 (isoform) [Cosio 2009]; Prx22 (isoform) [Cosio 2009]; Prx27 (isoform) [Cosio 2009]; Prx28 (isoform) [Cosio 2009]; Prx30 (isoform) [Cosio 2009]; Prx31 (isoform) [Cosio 2009]; Prx32 (isoform) [Cosio 2009]; Prx33 (isoform) [Cosio 2009]; Prx34 (isoform) [Cosio 2009]; Prx36 (isoform) [Cosio 2009]; Prx37 (isoform) [Cosio 2009]; Prx39 (isoform) [Cosio 2009]; Prx42 (isoform) [Cosio 2009]; Prx43 (isoform) [Cosio 2009]; Prx45 (isoform) [Cosio 2009]; Prx49 (isoform) [Cosio 2009]; Prx50 (isoform) [Cosio 2009]; Prx51 (isoform) [Cosio 2009]; Prx52 (isoform) [Cosio 2009]; Prx53 (isoform) [Cosio 2009]; Prx55 (isoform) [Cosio 2009]; Prx56 (isoform) [Cosio 2009]; Prx57 (isoform) [Cosio 2009]; Prx58 (isoform) [Cosio 2009]; Prx59 (isoform) [Cosio 2009]; Prx60 (isoform) [Cosio 2009]; Prx62 (isoform) [Cosio 2009]; Prx64 (isoform) [Cosio 2009]; Prx66 (isoform) [Cosio 2009]; Prx67 (isoform) [Cosio 2009]; Prx68 (isoform) [Cosio 2009]; Prx69 (isoform) [Cosio 2009]; Prx70 (isoform) [Cosio 2009]; Prx71 (isoform) [Cosio 2009]; Prx72 (isoform) [Cosio 2009]; Prx73 (isoform) [Cosio 2009]

Protein in Armoracia sp.: horseradish [Baker 2000]; studied in [Lindgren 2000, Chen 1999, Galzigna 1996, Shahangian 1982, Clarke 1976, Paul 1963]; peroxidase C [Henriksen 1999, Ozaki 1995]; commercial probe [Koga 1999]; five neutral isozymes [Aibara 1982]
Natural substrates and products in Armoracia sp.: ferulic acid + H2O2 -> ? [Henriksen 1999]
Substrates and products in Armoracia sp.: guaiacol + H2O2 -> tetraguaiacol + H2O [Baker 2000, Lindgren 2000, Koga 1999, Ozaki 1995, Aibara 1982]; pyrogallol + H2O2 -> purpurogallin + H2O [Baker 2000]; 2,2'-azino-bis(3-ethylbenzthiazole-6-sulfonic acid) + H2O2 -> ? [Lindgren 2000, Koga 1999, Ozaki 1995]; when the enzyme is immobilized on a graphite electrode, the electrode can substitute the electron donor substrates [Lindgren 2000]; proposed mechanism for substrate oxidation in plant oxidases of small phenolic substrates via compound I and compound II [Henriksen 1999]; can also catalyze a reaction that results in the production of hydroxyl radicals from H2O2 in the presence of (O2)- radicals [Galzigna 1996]; promethazine + H2O2 -> promethazine sulfoxide + H2O [Galzigna 1996]; cis-beta-methylstyrene + H2O2 -> cis-beta-methylstyrene oxide + trans-beta-methylstyrene oxide + 1-phenyl-2-propanone + benzaldehyde + H2O (only F41T-mutant) [Ozaki 1995]; I- + H2O2 -> ? [Ozaki 1995, Shahangian 1982]; phenyl cyclopropyl thioether + H2O2 -> ? [Ozaki 1995]; phenyl ethyl thioether + H2O2 -> ? [Ozaki 1995]; phenyl propyl thioether + H2O2 -> ? [Ozaki 1995]; styrene + H2O2 -> styrene oxide + benzaldehyde + phenylacetaldehyde + H2O (only F41L and F41T-mutant) [Ozaki 1995]; thioanisole + H2O2 -> ? [Ozaki 1995]; trans-beta-methylstyrene + H2O2 -> trans-beta-methylstyrene oxide + benzaldehyde + H2O [Ozaki 1995]; methyl and ethyl hydrogen peroxide can also act as substrates [Paul 1963]
Cofactors in Armoracia sp.: heme [Henriksen 1999]; heme (protoheme IX) [Koga 1999, Shahangian 1982]
Metals and ions in Armoracia sp.: Fe [Henriksen 1999, Koga 1999, Shahangian 1982]; Ca2+ (two atoms per mol enzyme) [Aibara 1982]
Inhibitors (-) in Armoracia sp.: hydroxylamine (50% inhibition at 1 mM) [Koga 1999]; NaCN (100% inhibition at 10 mM) [Koga 1999]; ascorbic acid [Galzigna 1996]; glutathione [Galzigna 1996]; promethazine sulfoxide [Galzigna 1996]
Ki in Armoracia sp.: 0.027 mM for ascorbic acid (promethazine oxidation) [Galzigna 1996]; 0.042 mM for glutathione (promethazine oxidation) [Galzigna 1996]; 0.06 mM for promethazine sulfoxide (promethazine oxidation) [Galzigna 1996]
KM in Armoracia sp.: 0.11 mM for H2O2 (promethazine oxidation) [Galzigna 1996]; 0.11 mM for Promethazine (promethazine oxidation) [Galzigna 1996]
Specific activity in Armoracia sp.: 1420 µmol/min/mg (with 2,2'-azino-bis(3-ethylbenzthiazole-6-sulfonic acid)) [Lindgren 2000]
Source tissue in Armoracia sp.: root [Aibara 1982]
Post-translational modification in Armoracia sp.: glycoprotein (21% glycosylated) [Lindgren 2000]; glycoprotein (16.8-21% carbohydrate content) [Aibara 1982]; glycoprotein [Shahangian 1982, Paul 1963]; glycoprotein 6 or 7 N-glycosidic linkages [Clarke 1976]
Variants in Armoracia sp.: F41L (expressed in Trichoplusia ni cells, full activity) [Ozaki 1995]; F41T (expressed in Trichoplusia ni cells, full activity) [Ozaki 1995]
Molecular weight in Armoracia sp.: 44000 Da (gel filtration) [Baker 2000]; 43000 Da (F41L and F41T-mutant, SDS-PAGE) [Ozaki 1995]; 41200 Da (isozyme B3, sedimentation equilibrium analysis) [Aibara 1982]; 41700 Da (isozyme C1, sedimentation equilibrium analysis) [Aibara 1982]; 42100 Da (isozyme C2, sedimentation equilibrium analysis) [Aibara 1982]; 42700 Da (isozyme B1, sedimentation equilibrium analysis) [Aibara 1982]; 42800 Da (isozyme B2, sedimentation equilibrium analysis) [Aibara 1982]
Storage in Armoracia sp.: -80°C, 50 mM sodium phosphate buffer, pH 7, 4 months, fully active [Ozaki 1995]
Crystal structure in Armoracia sp.: recombinant protein as binary complex with ferulic acid, 2.0 A resolution, 97.2% overall completeness [Henriksen 1999]; recombinant protein as ternary complex with ferulic acid and cyanide, 1.47 A resolution, 91.2% overall completeness [Henriksen 1999]
Application in Armoracia sp.: medicine (biosensors for direct and mediated electron transfer, determination of hydrogen peroxide in RDE mode (mediatorless)) [Lindgren 2000]
Organism in Armoracia sp.: peroxidase C [Clarke 1976]

Protein in Brassica oleracea: var. italica [Thongsook 2005]; studied in [Pellicer 2016]
Substrates and products in Brassica oleracea: guaiacol + H2O2 -> tetraguaiacol + H2O [Thongsook 2005]; guaiacol + H2O2 -> ? + H2O [Thongsook 2005]; 2,2'-azinobis(3-ethylbenzthiazoline-6-sulfonic acid) + H2O2 -> ? + H2O [Pellicer 2016]
Inhibitors (-) in Brassica oleracea: ascorbate (0.1 mM, complete inhibition of membrane-bound isoform, 0.2 mM, complete inhibition of soluble isoform) [Pellicer 2016]; L-cysteine (0.15 mM, complete inhibition of membrane-bound isoform, 2 mM, complete inhibition of soluble isoform) [Pellicer 2016]; Metabisulfite (3 mM, complete inhibition of membrane-bound isoform, 3.5 mM, complete inhibition of soluble isoform) [Pellicer 2016]
KM in Brassica oleracea: 0.042 mM for H2O2 (25°C, pH 6.0) [Thongsook 2005]; 0.13 mM for H2O2 (25°C, pH 6.0) [Thongsook 2005]; 0.3 mM for guaiacol (25°C, pH 6.0) [Thongsook 2005]; 0.7 mM for guaiacol (25°C, pH 6.0) [Thongsook 2005]; 8.8 mM for guaiacol (25°C, pH 6.0) [Thongsook 2005]; 9.7 mM for H2O2 (25°C, pH 6.0) [Thongsook 2005]; 0.43 mM for 2,2'-azinobis(3-ethylbenzthiazoline-6-sulfonic acid) (membrane-bound isoform, pH not specified in the publication, temperature not specified in the publication) [Pellicer 2016]; 0.62 mM for H2O2 (soluble isoform, pH not specified in the publication, temperature not specified in the publication) [Pellicer 2016]; 0.92 mM for 2,2'-azinobis(3-ethylbenzthiazoline-6-sulfonic acid) (soluble isoform, pH not specified in the publication, temperature not specified in the publication) [Pellicer 2016]; 1.1 mM for H2O2 (membrane-bound isoform, pH not specified in the publication, temperature not specified in the publication) [Pellicer 2016]
Specific activity in Brassica oleracea: 156 µmol/min/mg (basic peroxidase) [Thongsook 2005]; 472 µmol/min/mg (neutral peroxidase) [Thongsook 2005]; 882 µmol/min/mg (acidic peroxidase) [Thongsook 2005]
Localisation in Brassica oleracea: soluble [Thongsook 2005, Pellicer 2016]; membrane [Pellicer 2016]
Source tissue in Brassica oleracea: stem [Thongsook 2005]
Post-translational modification in Brassica oleracea: glycoprotein [Thongsook 2005]
Subunits in Brassica oleracea: x * 48000, SDS-PAGE [Thongsook 2005]; x * 43000, SDS-PAGE [Thongsook 2005]
Molecular weight in Brassica oleracea: 43000 Da (x * 43000, SDS-PAGE) [Thongsook 2005]; 48000 Da (x * 48000, SDS-PAGE) [Thongsook 2005]
pH optimum in Brassica oleracea: 4-5 [Thongsook 2005]; 6 [Thongsook 2005]; 4 (both membrane-bound and soluble isoform) [Pellicer 2016]
pH range in Brassica oleracea: 3-9 (almost no activity at pH 3.0 and pH 9.0, respectively) [Thongsook 2005]; 3-9 (almost no activity at pH 3.0, approx. 20% of maximal activity at pH 9.0) [Thongsook 2005]; 3-9 (approx. 20% of maximal activity at pH 3.0 and pH 8.0, respectively) [Thongsook 2005]; 3-9 (membrane-bound isoform) [Pellicer 2016]
Temperature optimum in Brassica oleracea: 30 °C (soluble isoform) [Pellicer 2016]; 45 °C (membrane-bound isoform) [Pellicer 2016]
pI in Brassica oleracea: higher than 4.0, isoelectric focusing [Thongsook 2005]; 5 (isoelectric focusing) [Thongsook 2005]; 8 (isoelectric focusing) [Thongsook 2005]
Purification in Brassica oleracea: ammonium sulfate, DEAE-Sephacel, Sephadex G-100 [Thongsook 2005]; ammonium sulfate, DEAE-Sephacel, Sephadex G-100, Phenyl-Sepharose [Thongsook 2005]; ammonium sulfate, DEAE-Sephacel, SP-Sepharose, Sephadex G-100, Phenyl-Sepharose [Thongsook 2005]; both soluble and membrane-bound isoform [Pellicer 2016]
Names used in Brassica oleracea: acidic peroxidase [Thongsook 2005]; acidic POD [Thongsook 2005]; basic peroxidase [Thongsook 2005]; basic POD [Thongsook 2005]; neutral peroxidase [Thongsook 2005]; neutral POD [Thongsook 2005]

Protein in Fagopyrum esculentum: Moench var. Kitawasesoba [Suzuki 2006]
Substrates and products in Fagopyrum esculentum: ascorbic acid + H2O -> ? (isoenzyme POX I) [Suzuki 2006]; ascorbic acid + H2O -> ? (isoenzyme POX II) [Suzuki 2006]; guaiacol + H2O2 -> ? (isoenzyme POX I) [Suzuki 2006]; guaiacol + H2O2 -> ? (isoenzyme POX II) [Suzuki 2006]; isoenzyme POX I shows no activity with reduced 2,2'-azino-bis-(3-ethylbenzthiazole-6-sulfonic acid) [Suzuki 2006]; o-dianisidine + H2O2 -> ? (isoenzyme POX I) [Suzuki 2006]; o-dianisidine + H2O2 -> ? (isoenzyme POX II) [Suzuki 2006]; quercetin + H2O -> ? (isoenzyme POX I) [Suzuki 2006]; quercetin + H2O -> ? (isoenzyme POX II) [Suzuki 2006]; reduced 2,2'-azino-bis-(3-ethylbenzthiazole-6-sulfonic acid) + H2O2 -> oxidized 2,2'-azino-bis-(3-ethylbenzthiazole-6-sulfonic acid) + H2O (isoenzyme POX II) [Suzuki 2006]
Activators (+) in Fagopyrum esculentum: NH4+ (0.18 mM, activation to 148% of control) [Suzuki 2006]
Inhibitors (-) in Fagopyrum esculentum: histidine (0.18 mM, 43% inhibition of the activity with quercetin, 13% inhibition of the activity with o-dianisidine, isoenzyme POX II; 0.18 mM, 71% inhibition of the activity with quercetin, 95% inhibition of the activity with o-dianisidine, isoenzyme POX I) [Suzuki 2006]; imidazole (0.18 mM, 24% inhibition of the activity with quercetin, 81% inhibition of the activity with o-dianisidine, isoenzyme POX II; 0.18 mM, 72% inhibition of the activity with quercetin, 97% inhibition of the activity with o-dianisidine, isoenzyme POX I) [Suzuki 2006]; linoleic acid (3.6 mM, 76% inhibition of the activity with quercetin, 48% inhibition of the activity with o-dianisidine, isoenzyme POX II; 3.6 mM, no inhibition of the activity with quercetin, 32% inhibition of the activity with o-dianisidine, isoenzyme POX I) [Suzuki 2006]; linolenic acid (3.6 mM, 16% inhibition of the activity with quercetin, 21% inhibition of the activity with o-dianisidine, isoenzyme POX I; 3.6 mM, 35% inhibition of the activity with quercetin, 37% inhibition of the activity with o-dianisidine, isoenzyme POX II) [Suzuki 2006]; NH4+ (0.18 mM, 6% inhibition of the activity with quercetin; 0.18 mM, no inhibition of the activity with quercetin, 27% inhibition of the activity with o-dianisidine, isoenzyme POX I) [Suzuki 2006]; oleic acid (3.6 mM, isoenzyme POX I, 62% inhibition of the activity with quercetin, 19% inhibition of the activity with o-dianisidine, isoenzyme POX I; 3.6 mM, isoenzyme POX II, 72% inhibition of the activity with quercetin, 41% inhibition of the activity with o-dianisidine, isoenzyme POX II) [Suzuki 2006]
KM in Fagopyrum esculentum: 0.016 mM for reduced 2,2'-azino-bis-(3-ethylbenzthiazole-6-sulfonic acid) (isoenzyme POX II) [Suzuki 2006]; 0.028 mM for quercetin (isoenzyme POX II) [Suzuki 2006]; 0.029 mM for ascorbic acid (isoenzyme POX II) [Suzuki 2006]; 0.043 mM for ascorbic acid (isoenzyme POX I) [Suzuki 2006]; 0.071 mM for quercetin (isoenzyme POX I) [Suzuki 2006]; 0.137 mM for o-Dianisidine (isoenzyme POX II) [Suzuki 2006]; 0.202 mM for guaiacol (isoenzyme POX II) [Suzuki 2006]; 0.229 mM for o-Dianisidine (isoenzyme POX I) [Suzuki 2006]; 0.288 mM for guaiacol (isoenzyme POX I) [Suzuki 2006]
Source tissue in Fagopyrum esculentum: seed (isoenzyme POX I) [Suzuki 2006]; seed (isoenzyme POX II) [Suzuki 2006]
Molecular weight in Fagopyrum esculentum: 46000 Da (isoenzyme POX I, gel filtration) [Suzuki 2006]; 58100 Da (isoenzyme POX II, gel filtration) [Suzuki 2006]
pH optimum in Fagopyrum esculentum: 3 (activity with reduced 2,2'-azino-bis-(3-ethylbenzthiazole-6-sulfonic acid), isoenzyme POX II) [Suzuki 2006]; 4.5 (activity with quercetin, isoenzyme POX II) [Suzuki 2006]; 5 (activity with o-dianisidine, isoenzyme POX II) [Suzuki 2006]; 6 (activity with o-dianisidine, isoenzyme POX I) [Suzuki 2006]; 7 (activity with ascorbic acid, isoenzyme POX I) [Suzuki 2006]; 7 (activity with ascorbic acid, isoenzyme POX II) [Suzuki 2006]; 8 (activity with quercetin, isoenzyme POX I) [Suzuki 2006]; 9 (activity with guaiacol, isoenzyme POX I) [Suzuki 2006]; 9 (activity with guaiacol, isoenzyme POX II) [Suzuki 2006]
Temperature optimum in Fagopyrum esculentum: 10 °C (isoenzyme POX II) [Suzuki 2006]; 30 °C (isoenzyme POX I) [Suzuki 2006]
Temperature range in Fagopyrum esculentum: 50 °C (more than 50% of the activity of POX I is retained in the temperature range of 050°C) [Suzuki 2006]
Thermal stability in Fagopyrum esculentum: 30 °C (isoenzyme POX I is stable) [Suzuki 2006]; 20 °C (isoenzyme POX II is stable) [Suzuki 2006]; 30 °C (isoenzyme POX II is unstable above) [Suzuki 2006]; 40 °C (isoenzyme POX I is unstable) [Suzuki 2006]
Purification in Fagopyrum esculentum: isoenzyme POX I [Suzuki 2006]; isoenzyme POX II [Suzuki 2006]
Names used in Fagopyrum esculentum: POX I [Suzuki 2006]; POX II [Suzuki 2006]

Protein in Ipomoea carnea: subspecies Ipomoea carnea fistulosa, morning glory [Patel 2008]
Substrates and products in Ipomoea carnea: 4-aminoantipyrine + H2O2 -> ? [Patel 2008]; guaiacol + H2O2 -> tetraguaiacol + H2O [Patel 2008]; o-dianisidine + H2O2 -> ? [Patel 2008]; o-phenylenediamine + H2O2 -> ? [Patel 2008]; pyrogallol + H2O2 -> purpurogallin + H2O [Patel 2008]
Cofactors in Ipomoea carnea: heme [Patel 2008]
Activators (+) in Ipomoea carnea: K2Cr2O7 (108.8% relative activity at 10 mM) [Patel 2008]
Inhibitors (-) in Ipomoea carnea: acetonitrile (88.0% residual activity at 60% (v/v)) [Patel 2008]; beta-mercaptoethanol [Patel 2008]; butanol (81.0% residual activity at 30% (v/v)) [Patel 2008]; Ca2+ (61.8% relative activity at 10 mM) [Patel 2008]; Co2+ (51.9% relative activity at 10 mM) [Patel 2008]; Cs+ (86.3% relative activity at 10 mM) [Patel 2008]; Cu2+ (80.8% relative activity at 10 mM) [Patel 2008]; dioxane (82.0% residual activity at 50% (v/v)) [Patel 2008]; DMSO (76.0% residual activity at 30% (v/v)) [Patel 2008]; EDTA (87.3% relative activity at 10 mM) [Patel 2008]; ethanol (82.0% residual activity at 65% (v/v)) [Patel 2008]; glutathione [Patel 2008]; guanidine hydrochloride (84.2% residual activity at 3 mM) [Patel 2008]; guanidine isothiocyanate (82.4% residual activity at 1.5 mM) [Patel 2008]; Hg2+ (complete inhibition at 10 mM) [Patel 2008]; hydroxylamine [Patel 2008]; Isopropanol (80.0% residual activity at 45% (v/v)) [Patel 2008]; K+ (92.6% relative activity at 10 mM) [Patel 2008]; L-cysteine [Patel 2008]; methanol (85.0% residual activity at 70% (v/v)) [Patel 2008]; Mg2+ (83.5% relative activity at 10 mM) [Patel 2008]; Mn2+ (93.2% relative activity at 10 mM) [Patel 2008]; inhibition is not observed with ethylmaleinimide and urea [Patel 2008]; Na+ (94.8% relative activity at 10 mM) [Patel 2008]; Ni2+ (90.6% relative activity at 10 mM) [Patel 2008]; Pb2+ (91.8% relative activity at 10 mM) [Patel 2008]; SDS (81.7% residual activity at 10 mM) [Patel 2008]; Sodium azide [Patel 2008]; Zn2+ (95.0% relative activity at 10 mM) [Patel 2008]
KM in Ipomoea carnea: 0.12 mM for 4-aminoantipyrine (at pH 7.0) [Patel 2008]; 0.29 mM for pyrogallol (at pH 5.5) [Patel 2008]; 0.5 mM for o-Dianisidine (at pH 8.0) [Patel 2008]; 1.63 mM for pyrogallol (at pH 6.0) [Patel 2008]; 2.02 mM for o-phenylenediamine (at pH 5.5) [Patel 2008]
Source tissue in Ipomoea carnea: latex [Patel 2008]; stem [Patel 2008]
Post-translational modification in Ipomoea carnea: glycoprotein [Patel 2008]
Molecular weight in Ipomoea carnea: 40000-45000 Da (the purified enzyme migrates on SDS-PAGE as a single band with an apparent molecular mass of 40000-45000 Da) [Patel 2008]; 42060 Da (MALDI-TOF mass spectrometry) [Patel 2008]
pI in Ipomoea carnea: 4.3 (isoelectric focusing) [Patel 2008]
Purification in Ipomoea carnea: ammonium sulfate precipitation, DEAE-Sepharose column chromatography, ether-Toyopearl column chromatography, and Sephacryl S-200 gel filtration [Patel 2008]
Names used in Ipomoea carnea: donor: H2O2 oxidoreductase [Patel 2008]; MGP [Patel 2008]

Protein in Escherichia coli: tpx (P0A862) [Baker 2003]; studied in [Tang 2012]
Natural substrates and products in Escherichia coli: 3-methyltyrosine + H2O2 -> 3-hydroxy-5-methyltyrosine + H2O [Tang 2012]
Substrates and products in Escherichia coli: reduced thioredoxin 1 + cumene hydroperoxide -> oxidized thioredoxin 1 + cumene hydroxide [Baker 2003]; reduced thioredoxin 1 + H2O2 -> oxidized thioredoxin 1 + H2O [Baker 2003]; L-tyrosine + H2O2 -> ? [Tang 2012]
Cofactors in Escherichia coli: heme [Tang 2012]
KM in Escherichia coli: 0.009 mM for cumene hydroperoxide (25°C, pH 7.0) [Baker 2003]; 0.023 mM for thioredoxin 1 (25°C, pH 7.0) [Baker 2003]; 1.7 mM for H2O2 (25°C, pH 7.0) [Baker 2003]; 0.64 mM for 3-methyltyrosine (in 100 mM Tris-HCl, pH 9.0, at 25°C) [Tang 2012]; 1 mM for L-tyrosine (in 100 mM Tris-HCl, pH 9.0, at 25°C) [Tang 2012]
kcat in Escherichia coli: 70.1 s-1 for cumene hydroperoxide (25°C, pH 7.0) [Baker 2003]; 76 s-1 for H2O2 (25°C, pH 7.0) [Baker 2003]; 12.3 s-1 for L-tyrosine (in 100 mM Tris-HCl, pH 9.0, at 25°C) [Tang 2012]; 17.8 s-1 for 3-methyltyrosine (in 100 mM Tris-HCl, pH 9.0, at 25°C) [Tang 2012]
kcat/KM in Escherichia coli: 12.2 mM-1 s-1 for L-tyrosine (in 100 mM Tris-HCl, pH 9.0, at 25°C) [Tang 2012]; 27.8 mM-1 s-1 for 3-methyltyrosine (in 100 mM Tris-HCl, pH 9.0, at 25°C) [Tang 2012]
Function in Escherichia coli: metabolism (the enzyme is involved in the biosynthesis of saframycin A) [Tang 2012]
Variants in Escherichia coli: C61S (no activity) [Baker 2003]; C82S (72% of wild-type activity) [Baker 2003]; C82S/C95S (10% of wild-type activity) [Baker 2003]; C95S (20% of wild-type activity) [Baker 2003]; C317A (the heme content of the mutant is very low and the mutant loses the ability to hydroxylate 3-methyltyrosine) [Tang 2012]; H191A (the mutant loses the ability to hydroxylate 3-methyltyrosine) [Tang 2012]; H274A (the mutant loses the ability to hydroxylate 3-methyltyrosine) [Tang 2012]; H313A (the heme content of the mutant is very low and the mutant loses the ability to hydroxylate 3-methyltyrosine) [Tang 2012]
Subunits in Escherichia coli: dimer (2 * 17700, ESI-mass spectrometry, dimer in solution) [Baker 2003]; x * 39800, SDS-PAGE [Tang 2012]; x * 39855, LC-MS analysis and calculated from amino acid sequence [Tang 2012]
Molecular weight in Escherichia coli: 17700 Da (2 * 17700, ESI-mass spectrometry, dimer in solution) [Baker 2003]; 29500 Da (sedimentation equilibrium, oxidized enzyme) [Baker 2003]; 32000 Da (sedimentation equilibrium, reduced enzyme) [Baker 2003]; 39800 Da (x * 39800, SDS-PAGE) [Tang 2012]; 39855 Da (x * 39855, LC-MS analysis and calculated from amino acid sequence) [Tang 2012]
pH optimum in Escherichia coli: 9 [Tang 2012]
Cloning in Escherichia coli: overexpression in Escherichia coli [Baker 2003]; expressed in Escherichia coli BL21(DE3) cells [Tang 2012]
Purification in Escherichia coli: ammonium sulfate, Phenyl-Sepharodse, Q-Sepharose [Baker 2003]; Ni-NTA affinity column chromatography [Tang 2012]
Names used in Escherichia coli: p20 [Baker 2003]; scavengase [Baker 2003]; thiol peroxidase [Baker 2003]; Tpx [Baker 2003]; SacD [Tang 2012]; SfmD [Tang 2012]

Protein in Anabaena sp.: strain PCC 7120 [Ogola 2009]
Substrates and products in Anabaena sp.: 2,6-dimethoxyphenol + H2O2 -> ? [Ogola 2009]; 4-aminoantipyrine + H2O2 -> ? (643% activity compared to guaiacol) [Ogola 2009]; ABTS + H2O2 -> ? (89% activity compared to guaiacol) [Ogola 2009]; Acid Blue 45 + H2O2 -> ? [Ogola 2009]; D-iso-ascorbate + H2O2 -> ? (134% activity compared to guaiacol) [Ogola 2009]; guaiacol + H2O2 -> ? (100% activity) [Ogola 2009]; L-ascorbate + H2O2 -> ? (126% activity compared to guaiacol) [Ogola 2009]; no activity with Mn2+ and veratryl alcohol as electron donors [Ogola 2009]; NADH + H2O2 -> ? (163% activity compared to guaiacol) [Ogola 2009]; NADPH + H2O2 -> ? (134% activity compared to guaiacol) [Ogola 2009]; pyrogallol + H2O2 -> purpurogallin + H2O (93% activity compared to guaiacol) [Ogola 2009]; Reactive Blue 114 + H2O2 -> ? [Ogola 2009]; Reactive Blue 119 + H2O2 -> ? [Ogola 2009]; Reactive Blue 4 + H2O2 -> ? [Ogola 2009]; Reactive Blue 5 + H2O2 -> ? (123% activity compared to guaiacol, the apparent optimum concentration of H2O2 required for the decolorization of Reactive Blue 5 by AnaPX is 0.4 mM) [Ogola 2009]; syringaldehyde + H2O2 -> ? (23% activity compared to guaiacol) [Ogola 2009]
Cofactors in Anabaena sp.: heme (iron protoporphyrin-containing heme peroxidase) [Ogola 2009]
Activators (+) in Anabaena sp.: syringaldehyde (the decolorization activity of AnaPX toward azo dyes is significantly enhanced 2-50fold in the presence of syringaldehyde) [Ogola 2009]
Inhibitors (-) in Anabaena sp.: diethyl dicarbonate (less than 50% inhibition at 50 mM) [Ogola 2009]; Fe2+ (98.8% inhibition at 5 mM) [Ogola 2009]; KCN (very low sensitivity, causes only 9% and 14% inhibition of the activity at 1 and 10 mM, respectively) [Ogola 2009]; Mn2+ (57.1% inhibition at 5 mM) [Ogola 2009]; the enzyme is not sensitive to the prototypical catalase inhibitor 3-amino-1, 2, 4,-triazole in presence of ascorbic acid (1.0 mM) [Ogola 2009]; NaN3 (82% inhibition 10 mM) [Ogola 2009]; phenylhydrazine (complete inhibition at 1 mM) [Ogola 2009]
KM in Anabaena sp.: 0.0036 mM for Reactive Blue 5 (at pH 4.8) [Ogola 2009]; 0.0058 mM for H2O2 (at pH 4.8) [Ogola 2009]
Specific activity in Anabaena sp.: 5.6 µmol/min/mg (recombinant enzyme from crude extract) [Ogola 2009]; 283 µmol/min/mg (recombinant enzyme after 50.5fold purification) [Ogola 2009]
Subunits in Anabaena sp.: homotetramer (4 * 54000, SDS-PAGE) [Ogola 2009]; homotetramer (4 * 53280, MALDI-TOF mass spectrometry) [Ogola 2009]; homotetramer (4 * 53368, calculated from amino acid sequence) [Ogola 2009]
Molecular weight in Anabaena sp.: 53280 Da (4 * 53280, MALDI-TOF mass spectrometry) [Ogola 2009]; 53368 Da (4 * 53368, calculated from amino acid sequence) [Ogola 2009]; 54000 Da (4 * 54000, SDS-PAGE) [Ogola 2009]
pH optimum in Anabaena sp.: 4-5 [Ogola 2009]
Temperature optimum in Anabaena sp.: 35 °C [Ogola 2009]
pI in Anabaena sp.: 3.7 (isoelectric focusing) [Ogola 2009]
pH stability in Anabaena sp.: 3.5-9.5 (when maintained at 40°C for 20 min, the enzyme is stable at pH values between 3.5 and 9.5) [Ogola 2009]
Thermal stability in Anabaena sp.: 30-60 °C (the enzyme is considerably more stable at 30°C and 40°C where it retains more than 90% of its activity, the enzyme loses more than 90% of its activity after incubation at 50°C and 60°C for 3 h) [Ogola 2009]
Storage in Anabaena sp.: 4°C, in 50 mM potassium phosphate (pH 7.0), 40 days, less than 10% loss of activity [Ogola 2009]
Oxidation stability in Anabaena sp.: retains more than 50% of its activity at 2.5 mM H2O2 [Ogola 2009]
Cloning in Anabaena sp.: expressed in Escherichia coli BL21(DE3) cells [Ogola 2009]
Purification in Anabaena sp.: DEAE-Toyopearl column chromatography, ammonium sulfate precipitation, butyl-Toyopearl column chromatography, and hydroxylapatite column chromatography [Ogola 2009]
Names used in Anabaena sp.: AnaPX [Ogola 2009]

References:
[Baker 2000] Baker, C.J.; Deahl, K.; Domek, J.; Orlandi, E.W. Scavenging of H2O2 and Production of Oxygen by Horseradish Peroxidase (2000), Arch. Biochem. Biophys., 382, 232-237.
[Lindgren 2000] Lindgren, A.; Ruzgas, T.; Gorton, L.; Csoregi, E.; Bautista Ardila, G.; Sakharov, I.Y.; Gazaryan, I.G. Biosensors based on novel peroxidases with improved properties in direct and mediated electron transfer (2000), Biosens. Bioelectron., 15, 491-497.
[Henriksen 1999] Henriksen, A.; Smith, A.T.; Gajhede, M. The structures of the horseradish peroxidase C-ferulic acid complex and the ternary complex with cyanide suggest how peroxidases oxidize small phenolic substrates (1999), J. Biol. Chem., 274, 35005-35011.
[Chen 1999] Chen, S.X.; Schopfer, P. Hydroxyl-radical production in physiological reactions: a novel function of peroxidase (1999), Eur. J. Biochem., 260, 726-735.
[Koga 1999] Koga, S.; Ogawa, J.; Choi, Y.; Shimizu, S. Novel bacterial peroxidase without catalase activity from Flavobacterium meningosepticum: purification and characterization (1999), Biochim. Biophys. Acta, 1435, 117-126.
[Galzigna 1996] Galzigna, L.; Rizzoli, V.; Schiappelli, M.P.; Rigobello, M.P.; Scarpa, M.; Rigo, A. Horseradish peroxidase-catalyzed sulfoxidation of promethazine and properties of promethazine sulfoxide (1996), Free Radic. Biol. Med., 20, 807-811.
[Ozaki 1995] Ozaki, S.I.; Ortiz de Montellano, P.R. Molecular engineering of horseradish peroxidase: thioether sulfoxidation and styrene epoxidation by Phe-41 leucine and threonine mutants (1995), J. Am. Chem. Soc., 117, 7056-7064.
[Aibara 1982] Aibara, S.; Yamashita, H.; Mori, E.; Kato, M.; Morita, Y. Isolation and characterization of five neutral isoenzymes of horseradish peroxidase (1982), J. Biochem., 92, 531-539.
[Shahangian 1982] Shahangian, S.; Hager, L.P. Isolation and characterization of horseradish peroxidase compound X (1982), J. Biol. Chem., 257, 11529-11533.
[Clarke 1976] Clarke, J.; Shannon, L.M. The isolation and characterization of the glycopeptides from horseradish peroxidase isoenzyme C (1976), Biochim. Biophys. Acta, 427, 428-442.
[Paul 1963] Paul, K.G. Peroxidases (1963), The Enzymes, 2nd Ed (Boyer, P. D. , Lardy, H. , Myrbäck, K. , eds. ), 8, 227-274.
[Thongsook 2005] Thongsook, T.; Barrett, D.M. Purification and partial characterization of broccoli (Brassica oleracea var. Italica) peroxidases (2005), J. Agric. Food Chem., 53, 3206-3214.
[Baker 2003] Baker, L.M.S.; Poole, L.B. Catalytic mechanism of thiol peroxidase from Escherichia coli: Sulfenic acid formation and overoxidation of essential Cys61 (2003), J. Biol. Chem., 278, 9203-9211.
[Suzuki 2006] Suzuki, T.; Honda, Y.; Mukasa, Y.; Kim, S.J. Characterization of peroxidase in buckwheat seed (2006), Phytochemistry, 67, 219-224.
[Ogola 2009] Ogola, H.J.; Kamiike, T.; Hashimoto, N.; Ashida, H.; Ishikawa, T.; Shibata, H.; Sawa, Y. Molecular characterization of a novel DyP-type peroxidase from the cyanobacterium Anabaena sp. PCC 7120 (2009), Appl. Environ. Microbiol., 75, 7509-7518.
[Patel 2008] Patel, A.K.; Singh, V.K.; Moir, A.J.; Jagannadham, M.V. Biochemical and spectroscopic characterization of morning glory peroxidase from an invasive and hallucinogenic plant weed Ipomoea carnea (2008), J. Agric. Food Chem., 56, 9236-9245.
[Cosio 2009] Cosio, C.; Dunand, C. Specific functions of individual class III peroxidase genes (2009), J. Exp. Bot., 60, 391-408.
[Tang 2012] Tang, M.C.; Fu, C.Y.; Tang, G.L. Characterization of SfmD as a heme peroxidase that catalyzes the regioselective hydroxylation of 3-methyltyrosine to 3-hydroxy-5-methyltyrosine in saframycin A biosynthesis (2012), J. Biol. Chem., 287, 5112-5121.
[Pellicer 2016] Pellicer, J.; Lucas-Abellan, C.; Serrano-Martinez, A.; Lopez-Miranda, S.; Nuez-Delicado, E.; Fortea, M. Kinetic characterization and thermal properties of two acidic peroxidases from hhite cabbage (Brassica oleracea L.) (2016), J. Food Biochem., 40, 480-489 .
[Elsayed 2018] Elsayed, A.; Hegazy, U.; Hegazy, M.; Abdel-Ghany, S.; Salama, W.; Salem, A.; Fahmy, A. Purification and biochemical characterization of peroxidase isoenzymes from Ficus carica latex (2018), Biocatal. Agricult. Biotechnol., 16, 1-9 .